Procarbazine
KEGG drug group DG00706

## Members
* D08423  Procarbazine (INN)
* D00478  Procarbazine hydrochloride (JP18/USP)  <JP/US>

## Comment
* ATC code: L01XB01
